Reaction: 4alpha-carboxy-stigmasta-7,24(24(1))-dien-3beta-ol (MNXM10250) + 6 an oxidized b-type cytochrome (MNXM726594) + 4 H2O (WATER) = (Z)-24-ethylidenelophenol (MNXM1371337) + 6 a reduced b-type cytochrome (MNXM726611) + 3 O2 (MNXM735438)
Not balanced or not checked.

The same reaction in each source database:
- MetaCyc: (24Z)-24-ethylidenelophenol + 6 a ferrocytochrome b5 + 3 dioxygen + 5 H+ => (24Z)-4alpha-carboxy-stigmasta-7,24(241)-dien-3beta-ol + 6 a ferricytochrome b5 + 4 H2O

Names: plant 4alpha-monomethylsterol monooxygenase
EC numbers: 1.14.18.11 (plant 4alpha-monomethylsterol monooxygenase)
Source identifiers: MetaCyc RXN-19723
MetaNetX MNXR164433
